fenvalerate
Cirrhinus mrigala, Comparative Toxicogenomics Database, MeSH C017690

Fenvalerate results in increased activity of protein:
- LDH (PMID 15803954)
